coagulogen (cpd28476) in ModelSEED biochemistry

MetaCyc coagulogen

Consumed in:
- H2O + coagulogen <=> Coagulin + Peptides (rxn18112, EC 3.4.21.86)
- 2 H2O + coagulogen <=> Coagulin + 2 Peptides-holder (rxn41729, EC 3.4.21.86)